Dysregulated miRNA in the TP53 liver cancer pathway
The Regulatory Role of MicroRNA in Hepatitis-B Virus-Associated Hepatocellular Carcinoma (HBV-HCC) Pathogenesis. Kurt Sartorius, et al. Cells. 2019 Dec;8(12):1504. PMC6953055, F3

Dysregulated miRNA in the TP53 liver cancer pathway. HBV-specific abbreviations include DNA METH (DNA methylation), HISTONE METH (histone methylation).

Automatic matches of the figure's words to Homo sapiens gene names (unchecked): FAS, CASP8, BAX, CDK6, CDK4, BID, CASP9, CASP3
